A KEGG ortholog group

[Pathways]
- ABC transporters (map02010)

[Functional classification]
- KEGG Orthology (KO) > Brite Hierarchies > Protein families: signaling and cellular processes > Transporters
- Enzymes > 7. Translocases > 7.2  Catalysing the translocation of inorganic cations > 7.2.2  Linked to the hydrolysis of a nucleoside triphosphate > 7.2.2.11  ABC-type Ni2+ transporter
- Transporters > ABC transporters, prokaryotic type > Peptide and nickel transporters > Nickel transporter

Name of this ortholog: nickel transport system ATP-binding protein
KEGG ortholog K10824
Symbol: nikE, cntF
EC: 7.2.2.11

[Genes in model organisms]
- Escherichia coli K-12 MG1655: nikE

[Cross-references]
- COG: COG1124
- GO: 0015413
- TC: 3.A.1.5.3 3.A.1.5.33 3.A.1.5.40 3.A.1.5.43

[References]
- Navarro C et al. The nik operon of Escherichia coli encodes a periplasmic binding-protein-dependent transport system for nickel. Mol Microbiol 9:1181-91 (1993) PMID:7934931
- Ghssein G et al. Biosynthesis of a broad-spectrum nicotianamine-like metallophore in Staphylococcus aureus. Science 352:1105-9 (2016) doi:10.1126/science.aaf1018
